A drug

## Properties
  Formula: C4457H6895N1215O1451S28
  Exact mass: 101550.5276
  Mol weight: 101612.58
  Type: Peptide Bispecific antibody
  Sequence: (A chain) DIVLTQSPAT LSVSPGERAT ISCRASQRVS SSTYSYMHWY QQKPGQPPKL LIKYASNLES GVPARFSGSG SGTDFTLTIS SVEPEDFATY YCQHSWEIPP TTGGGTKLEI KRGGGGSGGG GSGGGGSQVQ LVQSGAEVVK PGASVKLSCK ASGYIFTSYY MYWVKQAPGQ GLEWIGEINP SNGDTNFNEK FKSKATLTVD KSASTAYMEL SSLRSEDTAV YYCTRSDGRN DMDSWGQGTL VTVSSGGGGS GGGGSGGGGS QVQLVQSGGG PVKPGGSLRL SCAASGFMFR AYSMNWVRQA PGKGLEWVSS ISSSGRYIHY ADSVKGRFTI SRDNAKNSLY LQMNSLRAED TAVYYCARET VMAGKALDYW GQGTLVTVSS ASTKGPSVFP LAPSSKSTSE GTAALGCLVK DYFPEPVTVS WNSGALTSGV HTFPAVLQSS GLYSLSSVVT VPSSSLGTQT YICNVNHKPS NTKVDKKVEP KSS (B chain) DIVLTQSPAT LSVSPGERAT ISCRASQRVS SSTYSYMHWY QQKPGQPPKL LIKYASNLES GVPARFSGSG SGTDFTLTIS SVEPEDFATY YCQHSWEIPP TFGGGTKLEI KRGGGGSGGG GSGGGGSQVQ LVQSGAEVVK PGASVKLSCK ASGYIFTSYY MYWVKQAPGQ GLEWIGEINP SNGDTNFNEK FKSKATLTVD KSASTAYMEL SSLRSEDTAV YYCTRSDGRN DMDSWGQGTL VTVSSGSTSG SGKPGSGEGS TKGDIVLTQS PGTLSLSPGE TATLSCRASQ SVGSNLAWYQ QKPGQAPRLL IYGASTGATG VPARFSGSRS GTDFTLTITS LQPEDFATYY CQQYYSFLAK TFGQGTQLEI KRTVAAPSVF IFPPSDEQLK SGTASVVCLL NNFYPREAKV QWKVDNALQS GNSQESVTEQ DSKDSTYSLS NTLTLSKADY EKHKVYACEV THQGLSSPVT KSFNRGES (Disulfide bridge: A23-A92, A149-A223, A282-A356, A407-A463, B23-B92, B149-B223, B286-B351, B398-B458)

## Efficacy
  Immunosuppressant, Anti-CD40 ligand antibody

## Targets
  TNFSF5 (CD40L, CD154)
  ALB

## Pathways of the targets
  Cytokine-cytokine receptor interaction (hsa04060)
  Cell adhesion molecule (CAM) interaction (hsa04514)
  T cell receptor signaling pathway (hsa04660)
  Intestinal immune network for IgA production (hsa04672)

This drug is Velaprumig (USAN/INN).
KEGG drug D13359

## Classification
  Target-based classification of drugs > Not elsewhere classified > Organismal systems > Circulatory system > ALB

## Comment
  Treatment of thyroid eye disease (TED, Graves' ophthalmopathy)

## Cross-references
  CAS: 2988741-17-7
  PubChem: 530451558
